EC 1.1.1.146: 11beta-hydroxysteroid dehydrogenase (BRENDA) (part 13 of 15)

Lee, Y.; Shin, Y.J.; Ahn, S.K. 3-Amino-N-adamantyl-3-methylbutanamide derivatives as 11beta-hydroxysteroid dehydrogenase 1 inhibitor (2014), Bioorg. Med. Chem. Lett., 24, 1421-1425.
Organisms: Homo sapiens, Mus musculus
IC50: 0.000001 mM for (1s,4r)-4-[3-[(2,3-dichlorobenzene-1-sulfonyl)amino]-3-methylbutanamido]tricyclo[3.3.1.1~3,7~]decane-1-carboxamide (pH and temperature not specified in the publication) [Homo sapiens]; 0.000001 mM for (1s,4r)-4-[3-[(2,3-difluorobenzene-1-sulfonyl)amino]-3-methylbutanamido]tricyclo[3.3.1.1~3,7~]decane-1-carboxamide (pH and temperature not specified in the publication) [Homo sapiens]; 0.000001 mM for (1s,4r)-4-[3-[(2,4-difluorobenzene-1-sulfonyl)amino]-3-methylbutanamido]tricyclo[3.3.1.1~3,7~]decane-1-carboxamide (pH and temperature not specified in the publication) [Homo sapiens]; 0.000001 mM for (1s,4r)-4-[3-[(3-chloro-2-fluorobenzene-1-sulfonyl)amino]-3-methylbutanamido]tricyclo[3.3.1.1~3,7~]decane-1-carboxamide (pH and temperature not specified in the publication) [Homo sapiens]; 0.000001 mM for (1s,4r)-4-[3-[(3-chlorobenzene-1-sulfonyl)amino]-3-methylbutanamido]tricyclo[3.3.1.1~3,7~]decane-1-carboxamide (pH and temperature not specified in the publication) [Homo sapiens]; 0.000001 mM for (1s,4r)-4-[3-[(4-fluorobenzene-1-sulfonyl)amino]-3-methylbutanamido]tricyclo[3.3.1.1~3,7~]decane-1-carboxamide (pH and temperature not specified in the publication) [Homo sapiens]; 0.000001 mM for (1s,4r)-4-[3-[(2,6-difluorobenzene-1-sulfonyl)amino]-3-methylbutanamido]tricyclo[3.3.1.1~3,7~]decane-1-carboxamide (pH and temperature not specified in the publication) [Homo sapiens]; 0.000002 mM for (1s,4r)-4-[3-[(2-fluorobenzene-1-sulfonyl)amino]-3-methylbutanamido]tricyclo[3.3.1.1~3,7~]decane-1-carboxamide (pH and temperature not specified in the publication) [Homo sapiens]; 0.000002 mM for (1s,4r)-4-[3-[(3-fluorobenzene-1-sulfonyl)amino]-3-methylbutanamido]tricyclo[3.3.1.1~3,7~]decane-1-carboxamide (pH and temperature not specified in the publication) [Homo sapiens]; 0.000002 mM for (1s,4r)-4-[3-[(2,6-difluorobenzene-1-sulfonyl)amino]-3-methylbutanamido]tricyclo[3.3.1.1~3,7~]decane-1-carboxamide (pH and temperature not specified in the publication) [Homo sapiens]; 0.000004 mM for 3-[(3-chloro-2-methylbenzene-1-sulfonyl)amino]-3-methyl-N-(tricyclo[3.3.1.1~3,7~]decan-2-yl)butanamide (pH and temperature not specified in the publication) [Homo sapiens]; 0.000004 mM for 3-[(3-chloro-2-methylbenzene-1-sulfonyl)amino]-N-[(2s,5r)-5-hydroxytricyclo[3.3.1.1~3,7~]decan-2-yl]-3-methylbutanamide (pH and temperature not specified in the publication) [Homo sapiens]; 0.000007 mM for (1s,4r)-4-[3-[(3,5-difluorobenzene-1-sulfonyl)amino]-3-methylbutanamido]tricyclo[3.3.1.1~3,7~]decane-1-carboxamide (pH and temperature not specified in the publication) [Homo sapiens]; 0.000007 mM for AMG-221 (pH and temperature not specified in the publication) [Homo sapiens]; 0.000009 mM for (1s,4r)-4-[3-[(2,3-dichlorobenzene-1-sulfonyl)amino]-3-methylbutanamido]tricyclo[3.3.1.1~3,7~]decane-1-carboxamide (pH and temperature not specified in the publication) [Mus musculus]; 0.000009 mM for (1s,4r)-4-[3-[(2,3-difluorobenzene-1-sulfonyl)amino]-3-methylbutanamido]tricyclo[3.3.1.1~3,7~]decane-1-carboxamide (pH and temperature not specified in the publication) [Mus musculus]; 0.00001 mM for (1s,4r)-4-[3-[(3-chloro-2-fluorobenzene-1-sulfonyl)amino]-3-methylbutanamido]tricyclo[3.3.1.1~3,7~]decane-1-carboxamide (pH and temperature not specified in the publication) [Mus musculus]; 0.00001 mM for (1s,4r)-4-[3-[(3-chloro-2-methylbenzene-1-sulfonyl)amino]-3-methylbutanamido]tricyclo[3.3.1.1~3,7~]decane-1-carboxamide (pH and temperature not specified in the publication) [Homo sapiens]; 0.000012 mM for (1s,4r)-4-[3-[(3-chloro-2-methylbenzene-1-sulfonyl)amino]-3-methylbutanamido]tricyclo[3.3.1.1~3,7~]decane-1-carboxamide (pH and temperature not specified in the publication) [Mus musculus]; 0.000012 mM for 2-[1-[(3-chloro-2-methylbenzene-1-sulfonyl)amino]cyclopropyl]-N-(tricyclo[3.3.1.1~3,7~]decan-2-yl)acetamide (pH and temperature not specified in the publication) [Homo sapiens]; 0.000016 mM for (1s,4r)-4-[3-[(2,6-difluorobenzene-1-sulfonyl)amino]-3-methylbutanamido]tricyclo[3.3.1.1~3,7~]decane-1-carboxamide (pH and temperature not specified in the publication) [Mus musculus]
IC50: 0.000021 mM for (1s,4r)-4-[3-[(2-fluorobenzene-1-sulfonyl)amino]-3-methylbutanamido]tricyclo[3.3.1.1~3,7~]decane-1-carboxamide (pH and temperature not specified in the publication) [Mus musculus]; 0.000022 mM for (1s,4r)-4-[3-[(2,4-difluorobenzene-1-sulfonyl)amino]-3-methylbutanamido]tricyclo[3.3.1.1~3,7~]decane-1-carboxamide (pH and temperature not specified in the publication) [Mus musculus]; 0.000024 mM for (1s,4r)-4-[3-[(4-fluorobenzene-1-sulfonyl)amino]-3-methylbutanamido]tricyclo[3.3.1.1~3,7~]decane-1-carboxamide (pH and temperature not specified in the publication) [Mus musculus]; 0.000028 mM for (1s,4r)-4-[3-[(3-fluorobenzene-1-sulfonyl)amino]-3-methylbutanamido]tricyclo[3.3.1.1~3,7~]decane-1-carboxamide (pH and temperature not specified in the publication) [Mus musculus]; 0.000028 mM for (1s,4r)-4-[3-[(2,6-difluorobenzene-1-sulfonyl)amino]-3-methylbutanamido]tricyclo[3.3.1.1~3,7~]decane-1-carboxamide (pH and temperature not specified in the publication) [Mus musculus]; 0.000046 mM for (1s,4r)-4-[3-[(3-chlorobenzene-1-sulfonyl)amino]-3-methylbutanamido]tricyclo[3.3.1.1~3,7~]decane-1-carboxamide (pH and temperature not specified in the publication) [Mus musculus]; 0.000053 mM for (3R)-3-[(3-chloro-2-methylbenzene-1-sulfonyl)amino]-N-(tricyclo[3.3.1.1~3,7~]decan-2-yl)butanamide (pH and temperature not specified in the publication) [Homo sapiens]; 0.000054 mM for 3-[(3-chloro-2-methylbenzene-1-sulfonyl)amino]-N-[(2s,5r)-5-(methanesulfonyl)tricyclo[3.3.1.1~3,7~]decan-2-yl]-3-methylbutanamide (pH and temperature not specified in the publication) [Homo sapiens]; 0.000057 mM for (1s,4r)-4-[3-[(3-chloro-2-methylbenzene-1-sulfonyl)amino]-3-methylbutanamido]tricyclo[3.3.1.1~3,7~]decane-1-carboxylic acid (pH and temperature not specified in the publication) [Homo sapiens]; 0.00007 mM for 3-[(3-chloro-2-methylbenzene-1-sulfonyl)amino]-N-[(2s,5r)-5-hydroxytricyclo[3.3.1.1~3,7~]decan-2-yl]-3-methylbutanamide (pH and temperature not specified in the publication) [Mus musculus]; 0.00008 mM for 3-[(3-chloro-2-methylbenzene-1-sulfonyl)amino]-3-methyl-N-(tricyclo[3.3.1.1~3,7~]decan-1-yl)butanamide (pH and temperature not specified in the publication) [Homo sapiens]; 0.000089 mM for (3S)-3-[(3-chloro-2-methylbenzene-1-sulfonyl)amino]-N-(tricyclo[3.3.1.1~3,7~]decan-2-yl)butanamide (pH and temperature not specified in the publication) [Homo sapiens]; 0.000094 mM for 2-[1-[(3-chloro-2-methylbenzene-1-sulfonyl)amino]cyclopropyl]-N-(tricyclo[3.3.1.1~3,7~]decan-2-yl)acetamide (pH and temperature not specified in the publication) [Mus musculus]; 0.000099 mM for (1s,4r)-4-[3-[(3,5-difluorobenzene-1-sulfonyl)amino]-3-methylbutanamido]tricyclo[3.3.1.1~3,7~]decane-1-carboxamide (pH and temperature not specified in the publication) [Mus musculus]; 0.00013 mM for 3-[(3-chloro-2-methylbenzene-1-sulfonyl)amino]-3-methyl-N-(tricyclo[3.3.1.1~3,7~]decan-2-yl)butanamide (pH and temperature not specified in the publication) [Mus musculus]; 0.00019 mM for 3-[(3-chloro-2-methylbenzene-1-sulfonyl)amino]-N-cycloheptyl-3-methylbutanamide (pH and temperature not specified in the publication) [Homo sapiens]; 0.000196 mM for (1s,4r)-4-[3-[(2,6-difluorobenzene-1-sulfonyl)amino]-3-methylbutanamido]tricyclo[3.3.1.1~3,7~]decane-1-carboxamide (pH and temperature not specified in the publication) [Mus musculus]; 0.00039 mM for 3-[(3-chloro-2-methylbenzene-1-sulfonyl)amino]-N-cyclohexyl-3-methylbutanamide (pH and temperature not specified in the publication) [Homo sapiens]; 0.00047 mM for AMG-221 (pH and temperature not specified in the publication) [Mus musculus]; 0.00064 mM for 3-[(3-chloro-2-methylbenzene-1-sulfonyl)amino]-3-methyl-N-(tricyclo[3.3.1.1~3,7~]decan-1-yl)butanamide (pH and temperature not specified in the publication) [Mus musculus]; 0.001 mM for (1r,4s)-4-[3-[(3-chloro-2-methylbenzene-1-sulfonyl)amino]-3-methylbutanamido]tricyclo[3.3.1.1~3,7~]decane-1-carboxamide (IC50 above 0.001 mM, pH and temperature not specified in the publication) [Homo sapiens]
IC50: 0.001 mM for (1s,4r)-4-[3-[(3-chloro-2-methylbenzene-1-sulfonyl)amino]-3-methylbutanamido]tricyclo[3.3.1.1~3,7~]decane-1-carboxylic acid (IC50 above 0.001 mM, pH and temperature not specified in the publication) [Mus musculus]; 0.001 mM for 3-[(3-chloro-2-methylbenzene-1-sulfonyl)amino]-N-[(2s,5r)-5-(methanesulfonyl)tricyclo[3.3.1.1~3,7~]decan-2-yl]-3-methylbutanamide (IC50 above 0.001 mM, pH and temperature not specified in the publication) [Mus musculus]
Localisation: microsome [Homo sapiens]
Source tissue: liver [Mus musculus, Homo sapiens]
Names used: 11beta-HSD1 [Mus musculus, Homo sapiens]; 11beta-hydroxysteroid dehydrogenase 1 [Mus musculus, Homo sapiens]

Gillespie, P.; Pietranico-Cole, S.; Myers, M.; Bilotta, J.A.; Conde-Knape, K.; Fotouhi, N.; Goodnow, R.A.; Guertin, K.R.; Hamilton, M.M.; Haynes, N.E.; Liu, B.; Qi, L.; Ren, Y.; Scott, N.R.; So, S.S.; Spence, C.; Taub, R.; Thakkar, K.; Tilley, J.W.; Zwingelstein, C. Discovery of camphor-derived pyrazolones as 11beta-hydroxysteroid dehydrogenase type 1 inhibitors (2014), Bioorg. Med. Chem. Lett., 24, 2707-2711.
Organisms: Rattus norvegicus
Natural substrates and products: cortisol + NADP+ -> cortisone + NADPH + H+
Cofactors: NADP+; NADPH
Inhibitors (-): (4R,7S)-1,7,8,8-tetramethyl-2-phenyl-1,2,4,5,6,7-hexahydro-4,7-methanoindazol-3-one; (4S,7R)-1,7,8,8-tetramethyl-2-phenyl-1,2,4,5,6,7-hexahydro-4,7-methanoindazol-3-one; 1,7,8,8-tetramethyl-1,2,4,5,6,7-hexahydro-3H-4,7-methanoindazol-3-one; 1,7,8,8-tetramethyl-2-(2'-methyl[1,1'-biphenyl]-3-yl)-1,2,4,5,6,7-hexahydro-3H-4,7-methanoindazol-3-one; 1,7,8,8-tetramethyl-2-(4-methylphenyl)-1,2,4,5,6,7-hexahydro-3H-4,7-methanoindazol-3-one; 1,7,8,8-tetramethyl-2-(pyridin-2-yl)-1,2,4,5,6,7-hexahydro-3H-4,7-methanoindazol-3-one; 1,7,8,8-tetramethyl-2-[2-(trifluoromethyl)phenyl]-1,2,4,5,6,7-hexahydro-3H-4,7-methanoindazol-3-one; 1,7,8,8-tetramethyl-2-[[2-(trifluoromethyl)phenyl]methyl]-1,2,4,5,6,7-hexahydro-3H-4,7-methanoindazol-3-one; 1-benzyl-2-(2,4-difluorophenyl)-7,8,8-trimethyl-1,2,4,5,6,7-hexahydro-3H-4,7-methanoindazol-3-one; 1-benzyl-2-(2-fluorophenyl)-7,8,8-trimethyl-1,2,4,5,6,7-hexahydro-3H-4,7-methanoindazol-3-one; 1-benzyl-7,8,8-trimethyl-2-phenyl-1,2,4,5,6,7-hexahydro-3H-4,7-methanoindazol-3-one; 1-ethyl-7,8,8-trimethyl-2-phenyl-1,2,4,5,6,7-hexahydro-3H-4,7-methanoindazol-3-one; 2-(2,4-difluorophenyl)-7,8,8-trimethyl-1-(2-phenylethyl)-1,2,4,5,6,7-hexahydro-3H-4,7-methanoindazol-3-one; 2-(2,5-dichlorophenyl)-1,7,8,8-tetramethyl-1,2,4,5,6,7-hexahydro-3H-4,7-methanoindazol-3-one; 2-(2,6-dichlorophenyl)-1,7,8,8-tetramethyl-1,2,4,5,6,7-hexahydro-3H-4,7-methanoindazol-3-one; 2-(2-chlorophenyl)-1,7,8,8-tetramethyl-1,2,4,5,6,7-hexahydro-3H-4,7-methanoindazol-3-one; 2-(2-fluorophenyl)-7,8,8-trimethyl-1-(prop-2-en-1-yl)-1,2,4,5,6,7-hexahydro-3H-4,7-methanoindazol-3-one; 2-(2-fluorophenyl)-7,8,8-trimethyl-1-(propan-2-yl)-1,2,4,5,6,7-hexahydro-3H-4,7-methanoindazol-3-one; 2-(2-fluorophenyl)-7,8,8-trimethyl-1-propyl-1,2,4,5,6,7-hexahydro-3H-4,7-methanoindazol-3-one; 2-(3-iodophenyl)-1,7,8,8-tetramethyl-1,2,4,5,6,7-hexahydro-3H-4,7-methanoindazol-3-one; 2-(3-methoxyphenyl)-1,7,8,8-tetramethyl-1,2,4,5,6,7-hexahydro-3H-4,7-methanoindazol-3-one; 2-benzyl-1,7,8,8-tetramethyl-1,2,4,5,6,7-hexahydro-3H-4,7-methanoindazol-3-one; 3-methoxy-7,8,8-trimethyl-2-(4-methylphenyl)-4,5,6,7-tetrahydro-2H-4,7-methanoindazole; ABT-384; AMG-221; AZD-8329; BMS-770767; BVT.2733; PF-915275
IC50: 0.000116 mM for (4R,7S)-1,7,8,8-tetramethyl-2-phenyl-1,2,4,5,6,7-hexahydro-4,7-methanoindazol-3-one (pH and temperature not specified in the publication); 0.000138 mM for (4S,7R)-1,7,8,8-tetramethyl-2-phenyl-1,2,4,5,6,7-hexahydro-4,7-methanoindazol-3-one (pH and temperature not specified in the publication)
Localisation: endoplasmic reticulum
Source tissue: adipose tissue; brain; liver
Subunits: x * 34000, SDS-PAGE
Molecular weight: 34000 Da (x * 34000, SDS-PAGE)
Names used: 11beta-hydroxysteroid dehydrogenase type 1; 11betaHSD1

Ye, X.Y.; Yoon, D.; Chen, S.Y.; Nayeem, A.; Golla, R.; Seethala, R.; Wang, M.; Harper, T.; Sleczka, B.G.; Apedo, A.; Li, Y.X.; He, B.; Kirby, M.; Gordon, D.A.; Robl, J.A. Synthesis and structure-activity relationship of 2-adamantylmethyl tetrazoles as potent and selective inhibitors of human 11beta-hydroxysteroid dehydrogenase type 1 (11beta-HSD1) (2014), Bioorg. Med. Chem. Lett., 24, 654-660.
Organisms: Homo sapiens
Protein: HSD11B1 (P28845)
Natural substrates and products: cortisol + NADP+ -> cortisone + NADPH + H+
Cofactors: NADP+
Inhibitors (-): (1R)-4-(4'-fluoro[1,1'-biphenyl]-4-yl)-4-[(1H-tetrazol-5-yl)methyl]octahydro-2,5-methanopentalen-1-ol; (1S)-4-(4'-fluoro[1,1'-biphenyl]-4-yl)-4-[(1H-tetrazol-5-yl)methyl]octahydro-2,5-methanopentalen-1-ol; (1S)-4-([1-[(4-bromophenyl)methyl]-1H-tetrazol-5-yl]methyl)-4-(4'-fluoro[1,1'-biphenyl]-4-yl)octahydro-2,5-methanopentalen-1-ol; 1-([1,1'-biphenyl]-4-yl)-1-[(1H-tetrazol-5-yl)methyl]hexahydro-2,5-methanopentalen-3a(1H)-ol; 4-(2'-fluoro[1,1'-biphenyl]-4-yl)-4-[(1H-tetrazol-5-yl)methyl]octahydro-2,5-methanopentalen-1-ol; 4-(3'-fluoro[1,1'-biphenyl]-4-yl)-4-[(1H-tetrazol-5-yl)methyl]octahydro-2,5-methanopentalen-1-ol; 4-(4'-fluoro[1,1'-biphenyl]-4-yl)-4-[(1H-tetrazol-5-yl)methyl]octahydro-2,5-methanopentalen-1-ol; 4-(4'-methoxy[1,1'-biphenyl]-4-yl)-4-[(1H-tetrazol-5-yl)methyl]octahydro-2,5-methanopentalen-1-ol; 4-(4-phenoxyphenyl)-4-[(1H-tetrazol-5-yl)methyl]octahydro-2,5-methanopentalen-1-ol; 4-(phenylethynyl)-4-[(1H-tetrazol-5-yl)methyl]octahydro-2,5-methanopentalen-1-ol; 4-([1,1'-biphenyl]-3-yl)-4-[(1H-tetrazol-5-yl)methyl]octahydro-2,5-methanopentalen-1-ol; 4-([1,1'-biphenyl]-4-yl)-4-[(1H-tetrazol-5-yl)methyl]hexahydro-2,5-methanopentalen-2(1H)-ol; 4-benzyl-4-[(1H-tetrazol-5-yl)methyl]octahydro-2,5-methanopentalen-1-ol; 4-phenyl-4-[(1H-tetrazol-5-yl)methyl]octahydro-2,5-methanopentalen-1-ol; 4-[(1H-tetrazol-5-yl)methyl]-4-[3'-(trifluoromethyl)[1,1'-biphenyl]-4-yl]octahydro-2,5-methanopentalen-1-ol; 4-[(1H-tetrazol-5-yl)methyl]-4-[4'-(trifluoromethyl)[1,1'-biphenyl]-4-yl]octahydro-2,5-methanopentalen-1-ol; 4-[([1,1'-biphenyl]-4-yl)methyl]-4-[(1H-tetrazol-5-yl)methyl]octahydro-2,5-methanopentalen-1-ol; 4-[4-(pyridin-3-yl)phenyl]-4-[(1H-tetrazol-5-yl)methyl]octahydro-2,5-methanopentalen-1-ol; 4-[4-(pyridin-4-yl)phenyl]-4-[(1H-tetrazol-5-yl)methyl]octahydro-2,5-methanopentalen-1-ol; 5-(2-[1-[(3-chlorophenyl)methyl]octahydro-2,5-methanopentalen-1-yl]ethyl)-1H-tetrazole; 5-[2-(1-phenyloctahydro-2,5-methanopentalen-1-yl)ethyl]-1H-tetrazole; 5-[2-[1-(4-fluorophenyl)octahydro-2,5-methanopentalen-1-yl]ethyl]-1H-tetrazole; 5-[2-[1-([1,1'-biphenyl]-4-yl)octahydro-2,5-methanopentalen-1-yl]ethyl]-1H-tetrazole; 5-[[1-([1,1'-biphenyl]-4-yl)-3a-methoxyoctahydro-2,5-methanopentalen-1-yl]methyl]-1H-tetrazole; 6-([1,1'-biphenyl]-4-yl)-6-[(1H-tetrazol-5-yl)methyl]tetrahydro-2,5-methanopentalene-2,3a(1H,3H)-diol; methyl 4'-[4-hydroxy-1-[(1H-tetrazol-5-yl)methyl]octahydro-2,5-methanopentalen-1-yl][1,1'-biphenyl]-4-sulfinate
IC50: 0.000002 mM for 5-[[1-([1,1'-biphenyl]-4-yl)-3a-methoxyoctahydro-2,5-methanopentalen-1-yl]methyl]-1H-tetrazole (pH and temperature not specified in the publication); 0.000002 mM for 4-(2'-fluoro[1,1'-biphenyl]-4-yl)-4-[(1H-tetrazol-5-yl)methyl]octahydro-2,5-methanopentalen-1-ol (pH and temperature not specified in the publication); 0.0000023 mM for 4-[(1H-tetrazol-5-yl)methyl]-4-[4'-(trifluoromethyl)[1,1'-biphenyl]-4-yl]octahydro-2,5-methanopentalen-1-ol (pH and temperature not specified in the publication); 0.0000026 mM for 4-(2'-fluoro[1,1'-biphenyl]-4-yl)-4-[(1H-tetrazol-5-yl)methyl]octahydro-2,5-methanopentalen-1-ol (pH and temperature not specified in the publication); 0.0000037 mM for (1R)-4-(4'-fluoro[1,1'-biphenyl]-4-yl)-4-[(1H-tetrazol-5-yl)methyl]octahydro-2,5-methanopentalen-1-ol (pH and temperature not specified in the publication); 0.0000048 mM for 5-[2-[1-([1,1'-biphenyl]-4-yl)octahydro-2,5-methanopentalen-1-yl]ethyl]-1H-tetrazole (pH and temperature not specified in the publication); 0.000005 mM for methyl 4'-[4-hydroxy-1-[(1H-tetrazol-5-yl)methyl]octahydro-2,5-methanopentalen-1-yl][1,1'-biphenyl]-4-sulfinate (pH and temperature not specified in the publication); 0.000006 mM for 4-(3'-fluoro[1,1'-biphenyl]-4-yl)-4-[(1H-tetrazol-5-yl)methyl]octahydro-2,5-methanopentalen-1-ol (pH and temperature not specified in the publication); 0.000008 mM for 1-([1,1'-biphenyl]-4-yl)-1-[(1H-tetrazol-5-yl)methyl]hexahydro-2,5-methanopentalen-3a(1H)-ol (pH and temperature not specified in the publication); 0.000008 mM for 4-(4'-methoxy[1,1'-biphenyl]-4-yl)-4-[(1H-tetrazol-5-yl)methyl]octahydro-2,5-methanopentalen-1-ol (pH and temperature not specified in the publication); 0.000008 mM for 4-[(1H-tetrazol-5-yl)methyl]-4-[3'-(trifluoromethyl)[1,1'-biphenyl]-4-yl]octahydro-2,5-methanopentalen-1-ol (pH and temperature not specified in the publication); 0.00001 mM for 4-(4'-fluoro[1,1'-biphenyl]-4-yl)-4-[(1H-tetrazol-5-yl)methyl]octahydro-2,5-methanopentalen-1-ol (pH and temperature not specified in the publication); 0.000014 mM for 4-[4-(pyridin-4-yl)phenyl]-4-[(1H-tetrazol-5-yl)methyl]octahydro-2,5-methanopentalen-1-ol (pH and temperature not specified in the publication); 0.000015 mM for (1S)-4-(4'-fluoro[1,1'-biphenyl]-4-yl)-4-[(1H-tetrazol-5-yl)methyl]octahydro-2,5-methanopentalen-1-ol (pH and temperature not specified in the publication); 0.00002 mM for methyl 4'-[4-hydroxy-1-[(1H-tetrazol-5-yl)methyl]octahydro-2,5-methanopentalen-1-yl][1,1'-biphenyl]-4-sulfinate (pH and temperature not specified in the publication); 0.000026 mM for 4-(4-phenoxyphenyl)-4-[(1H-tetrazol-5-yl)methyl]octahydro-2,5-methanopentalen-1-ol (pH and temperature not specified in the publication); 0.000052 mM for 5-[2-[1-(4-fluorophenyl)octahydro-2,5-methanopentalen-1-yl]ethyl]-1H-tetrazole (pH and temperature not specified in the publication); 0.000085 mM for 5-[2-(1-phenyloctahydro-2,5-methanopentalen-1-yl)ethyl]-1H-tetrazole (pH and temperature not specified in the publication); 0.000102 mM for 4-[4-(pyridin-3-yl)phenyl]-4-[(1H-tetrazol-5-yl)methyl]octahydro-2,5-methanopentalen-1-ol (pH and temperature not specified in the publication); 0.000107 mM for 4-(phenylethynyl)-4-[(1H-tetrazol-5-yl)methyl]octahydro-2,5-methanopentalen-1-ol (pH and temperature not specified in the publication); 0.000152 mM for 4-([1,1'-biphenyl]-4-yl)-4-[(1H-tetrazol-5-yl)methyl]hexahydro-2,5-methanopentalen-2(1H)-ol (pH and temperature not specified in the publication); 0.00019 mM for 4-phenyl-4-[(1H-tetrazol-5-yl)methyl]octahydro-2,5-methanopentalen-1-ol (pH and temperature not specified in the publication); 0.000282 mM for 4-[([1,1'-biphenyl]-4-yl)methyl]-4-[(1H-tetrazol-5-yl)methyl]octahydro-2,5-methanopentalen-1-ol (pH and temperature not specified in the publication); 0.000449 mM for 5-(2-[1-[(3-chlorophenyl)methyl]octahydro-2,5-methanopentalen-1-yl]ethyl)-1H-tetrazole (pH and temperature not specified in the publication); 0.00064 mM for 4-([1,1'-biphenyl]-3-yl)-4-[(1H-tetrazol-5-yl)methyl]octahydro-2,5-methanopentalen-1-ol (pH and temperature not specified in the publication)
IC50: 0.001929 mM for 6-([1,1'-biphenyl]-4-yl)-6-[(1H-tetrazol-5-yl)methyl]tetrahydro-2,5-methanopentalene-2,3a(1H,3H)-diol (pH and temperature not specified in the publication); 0.00408 mM for 4-benzyl-4-[(1H-tetrazol-5-yl)methyl]octahydro-2,5-methanopentalen-1-ol (pH and temperature not specified in the publication)
Names used: 11beta-HSD1; 11beta-hydroxysteroid dehydrogenase type 1

Hong, S.P.; Nam, K.Y.; Shin, Y.J.; Kim, K.W.; Ahn, S.K. Discovery of 11beta-hydroxysteroid dehydrogenase type 1 inhibitor (2015), Bioorg. Med. Chem. Lett., 25, 3501-3506.
Organisms: Homo sapiens, Mus musculus
Natural substrates and products: cortisol + NADP+ -> cortisone + NADPH + H+ [Mus musculus, Homo sapiens]
Cofactors: NADP+ [Mus musculus, Homo sapiens]
Inhibitors (-): (1S,3R,4S,5S,7S)-4-(3-(2-fluorophenylsulfonamido)-3-methylbutanamido) adamantane-1-carboxamide [Homo sapiens, Mus musculus]; (4-[[N-(2-fluorobenzene-1-sulfonyl)-2-methylalanyl]amino]tricyclo[3.3.1.1~3,7~]decan-1-yl)acetic acid [Homo sapiens, Mus musculus]; 4-(2-[1-[(2-fluorobenzene-1-sulfonyl)amino]cyclopropyl]-2-methylpropanamido)tricyclo[3.3.1.1~3,7~]decane-1-carboxamide [Homo sapiens, Mus musculus]; 4-([(3R)-3-[(2-fluorobenzene-1-sulfonyl)amino]-4-hydroxy-2,2-dimethylbutanoyl]amino)tricyclo[3.3.1.1~3,7~]decane-1-carboxamide [Homo sapiens, Mus musculus]; 4-([(3S)-3-[(2-fluorobenzene-1-sulfonyl)amino]-4-hydroxy-2,2-dimethylbutanoyl]amino)tricyclo[3.3.1.1~3,7~]decane-1-carboxamide [Homo sapiens, Mus musculus]; 4-[(N-[4-[(dimethylamino)methoxy]benzene-1-sulfonyl]-2-methylalanyl)amino]tricyclo[3.3.1.1~3,7~]decane-1-carboxamide [Homo sapiens, Mus musculus]; 4-[2-(1-[[(2-fluorobenzene-1-sulfonyl)amino]methyl]cyclopropyl)-2-methylpropanamido]tricyclo[3.3.1.1~3,7~]decane-1-carboxamide [Homo sapiens, Mus musculus]; 4-[3-[(2-fluorobenzene-1-sulfonyl)amino]-2,2-dimethylpropanamido]tricyclo[3.3.1.1~3,7~]decane-1-carboxamide [Homo sapiens, Mus musculus]; 4-[4-[(2-fluorobenzene-1-sulfonyl)amino]-2,2,3,3-tetramethylbutanamido]tricyclo[3.3.1.1~3,7~]decane-1-carboxamide [Homo sapiens, Mus musculus]; 4-[4-[(2-fluorobenzene-1-sulfonyl)amino]-2,2-dimethylbutanamido]tricyclo[3.3.1.1~3,7~]decane-1-carboxamide [Homo sapiens, Mus musculus]; 4-[[2-methyl-N-(2,4,5-trifluorobenzene-1-sulfonyl)alanyl]amino]tricyclo[3.3.1.1~3,7~]decane-1-carboxamide [Homo sapiens, Mus musculus]; 4-[[N-(2,5-dichlorobenzene-1-sulfonyl)-2-methylalanyl]amino]tricyclo[3.3.1.1~3,7~]decane-1-carboxamide [Homo sapiens, Mus musculus]; 4-[[N-(2,6-difluorobenzene-1-sulfonyl)-2-methylalanyl]amino]tricyclo[3.3.1.1~3,7~]decane-1-carboxamide [Homo sapiens, Mus musculus]; 4-[[N-(2-chloro-4-fluorobenzene-1-sulfonyl)-2-methylalanyl]amino]tricyclo[3.3.1.1~3,7~]decane-1-carboxamide [Homo sapiens, Mus musculus]; 4-[[N-(2-fluorobenzene-1-sulfonyl)-2-methylalanyl]amino]tricyclo[3.3.1.1~3,7~]decane-1-carboxamide [Homo sapiens, Mus musculus]; 4-[[N-(2-fluorobenzene-1-sulfonyl)-2-methylalanyl]amino]tricyclo[3.3.1.1~3,7~]decane-1-carboxylic acid [Homo sapiens, Mus musculus]; 4-[[N-(3,5-dichlorobenzene-1-sulfonyl)-2-methylalanyl]amino]tricyclo[3.3.1.1~3,7~]decane-1-carboxamide [Homo sapiens, Mus musculus]; 4-[[N-(3,5-difluorobenzene-1-sulfonyl)-2-methylalanyl]amino]tricyclo[3.3.1.1~3,7~]decane-1-carboxamide [Homo sapiens, Mus musculus]; 4-[[N-(3-chloro-2-fluorobenzene-1-sulfonyl)-2-methylalanyl]amino]tricyclo[3.3.1.1~3,7~]decane-1-carboxamide [Homo sapiens, Mus musculus]; 4-[[N-(3-chlorobenzene-1-sulfonyl)-2-methylalanyl]amino]tricyclo[3.3.1.1~3,7~]decane-1-carboxamide [Homo sapiens, Mus musculus]; 4-[[N-(4-chlorobenzene-1-sulfonyl)-2-methylalanyl]amino]tricyclo[3.3.1.1~3,7~]decane-1-carboxamide [Homo sapiens, Mus musculus]; 4-[[N-(4-hydroxybenzene-1-sulfonyl)-2-methylalanyl]amino]tricyclo[3.3.1.1~3,7~]decane-1-carboxamide [Homo sapiens, Mus musculus]; 4-[[N-(4-tert-butylbenzene-1-sulfonyl)-2-methylalanyl]amino]tricyclo[3.3.1.1~3,7~]decane-1-carboxamide [Homo sapiens, Mus musculus]; 4-[[N-(benzenesulfonyl)-2-methylalanyl]amino]tricyclo[3.3.1.1~3,7~]decane-1-carboxamide [Homo sapiens, Mus musculus]; N-(5-cyanotricyclo[3.3.1.1~3,7~]decan-2-yl)-N2-(2-fluorobenzene-1-sulfonyl)-2-methylalaninamide [Homo sapiens, Mus musculus]; N-[5-(2-amino-2-oxoethyl)tricyclo[3.3.1.1~3,7~]decan-2-yl]-N2-(2-fluorobenzene-1-sulfonyl)-2-methylalaninamide [Homo sapiens, Mus musculus]; N-[5-(3-amino-3-oxopropyl)tricyclo[3.3.1.1~3,7~]decan-2-yl]-N2-(2-fluorobenzene-1-sulfonyl)-2-methylalaninamide [Homo sapiens, Mus musculus]; N-[5-(cyanomethyl)tricyclo[3.3.1.1~3,7~]decan-2-yl]-N2-(2-fluorobenzene-1-sulfonyl)-2-methylalaninamide [Homo sapiens, Mus musculus]; N2-(2-fluorobenzene-1-sulfonyl)-N-[5-(hydrazinecarbonyl)tricyclo[3.3.1.1~3,7~]decan-2-yl]-2-methylalaninamide [Homo sapiens, Mus musculus]; N2-(2-fluorobenzene-1-sulfonyl)-N-[5-(hydroxymethyl)tricyclo[3.3.1.1~3,7~]decan-2-yl]-2-methylalaninamide [Homo sapiens, Mus musculus]
Inhibitors (-): N2-(2-fluorobenzene-1-sulfonyl)-N-[5-[(2-hydroxyhydrazinyl)methyl]tricyclo[3.3.1.1~3,7~]decan-2-yl]-2-methylalaninamide [Homo sapiens, Mus musculus]
IC50: 0.0000001 mM for 4-[[N-(2-chloro-4-fluorobenzene-1-sulfonyl)-2-methylalanyl]amino]tricyclo[3.3.1.1~3,7~]decane-1-carboxamide (pH and temperature not specified in the publication) [Homo sapiens]; 0.0000002 mM for 4-[[N-(3,5-dichlorobenzene-1-sulfonyl)-2-methylalanyl]amino]tricyclo[3.3.1.1~3,7~]decane-1-carboxamide (pH and temperature not specified in the publication) [Homo sapiens]; 0.0000003 mM for 4-[[N-(2,5-dichlorobenzene-1-sulfonyl)-2-methylalanyl]amino]tricyclo[3.3.1.1~3,7~]decane-1-carboxamide (pH and temperature not specified in the publication) [Homo sapiens]; 0.0000004 mM for 4-[[N-(2,6-difluorobenzene-1-sulfonyl)-2-methylalanyl]amino]tricyclo[3.3.1.1~3,7~]decane-1-carboxamide (pH and temperature not specified in the publication) [Homo sapiens]; 0.0000006 mM for 4-[[N-(2-fluorobenzene-1-sulfonyl)-2-methylalanyl]amino]tricyclo[3.3.1.1~3,7~]decane-1-carboxamide (pH and temperature not specified in the publication) [Homo sapiens]; 0.000001 mM for 4-[[N-(3-chlorobenzene-1-sulfonyl)-2-methylalanyl]amino]tricyclo[3.3.1.1~3,7~]decane-1-carboxamide (pH and temperature not specified in the publication) [Homo sapiens]; 0.000002 mM for 4-[[N-(4-tert-butylbenzene-1-sulfonyl)-2-methylalanyl]amino]tricyclo[3.3.1.1~3,7~]decane-1-carboxamide (pH and temperature not specified in the publication) [Homo sapiens]; 0.000002 mM for 4-[[N-(benzenesulfonyl)-2-methylalanyl]amino]tricyclo[3.3.1.1~3,7~]decane-1-carboxamide (pH and temperature not specified in the publication) [Homo sapiens]; 0.000002 mM for N2-(2-fluorobenzene-1-sulfonyl)-N-[5-(hydroxymethyl)tricyclo[3.3.1.1~3,7~]decan-2-yl]-2-methylalaninamide (pH and temperature not specified in the publication) [Homo sapiens]; 0.000002 mM for (1S,3R,4S,5S,7S)-4-(3-(2-fluorophenylsulfonamido)-3-methylbutanamido) adamantane-1-carboxamide (pH and temperature not specified in the publication) [Homo sapiens]; 0.000006 mM for 4-[2-(1-[[(2-fluorobenzene-1-sulfonyl)amino]methyl]cyclopropyl)-2-methylpropanamido]tricyclo[3.3.1.1~3,7~]decane-1-carboxamide (pH and temperature not specified in the publication) [Homo sapiens]; 0.000008 mM for 4-[[N-(3,5-dichlorobenzene-1-sulfonyl)-2-methylalanyl]amino]tricyclo[3.3.1.1~3,7~]decane-1-carboxamide (pH and temperature not specified in the publication) [Mus musculus]; 0.000009 mM for 4-[4-[(2-fluorobenzene-1-sulfonyl)amino]-2,2,3,3-tetramethylbutanamido]tricyclo[3.3.1.1~3,7~]decane-1-carboxamide (pH and temperature not specified in the publication) [Homo sapiens]; 0.00001 mM for 4-[[N-(2-chloro-4-fluorobenzene-1-sulfonyl)-2-methylalanyl]amino]tricyclo[3.3.1.1~3,7~]decane-1-carboxamide (pH and temperature not specified in the publication) [Mus musculus]; 0.00001 mM for 4-[[N-(3,5-difluorobenzene-1-sulfonyl)-2-methylalanyl]amino]tricyclo[3.3.1.1~3,7~]decane-1-carboxamide (pH and temperature not specified in the publication) [Homo sapiens]; 0.000012 mM for 4-[[N-(2,6-difluorobenzene-1-sulfonyl)-2-methylalanyl]amino]tricyclo[3.3.1.1~3,7~]decane-1-carboxamide (pH and temperature not specified in the publication) [Mus musculus]; 0.000012 mM for 4-[[N-(3-chlorobenzene-1-sulfonyl)-2-methylalanyl]amino]tricyclo[3.3.1.1~3,7~]decane-1-carboxamide (pH and temperature not specified in the publication) [Mus musculus]; 0.000013 mM for 4-[[N-(3-chloro-2-fluorobenzene-1-sulfonyl)-2-methylalanyl]amino]tricyclo[3.3.1.1~3,7~]decane-1-carboxamide (pH and temperature not specified in the publication) [Mus musculus]; 0.000013 mM for 4-[2-(1-[[(2-fluorobenzene-1-sulfonyl)amino]methyl]cyclopropyl)-2-methylpropanamido]tricyclo[3.3.1.1~3,7~]decane-1-carboxamide (pH and temperature not specified in the publication) [Mus musculus]; 0.000014 mM for 4-[[2-methyl-N-(2,4,5-trifluorobenzene-1-sulfonyl)alanyl]amino]tricyclo[3.3.1.1~3,7~]decane-1-carboxamide (pH and temperature not specified in the publication) [Homo sapiens]; 0.000015 mM for N-[5-(2-amino-2-oxoethyl)tricyclo[3.3.1.1~3,7~]decan-2-yl]-N2-(2-fluorobenzene-1-sulfonyl)-2-methylalaninamide (pH and temperature not specified in the publication) [Homo sapiens]
IC50: 0.000018 mM for 4-[[N-(3,5-difluorobenzene-1-sulfonyl)-2-methylalanyl]amino]tricyclo[3.3.1.1~3,7~]decane-1-carboxamide (pH and temperature not specified in the publication) [Mus musculus]; 0.000021 mM for N2-(2-fluorobenzene-1-sulfonyl)-N-[5-(hydroxymethyl)tricyclo[3.3.1.1~3,7~]decan-2-yl]-2-methylalaninamide (pH and temperature not specified in the publication) [Mus musculus]; 0.000021 mM for (1S,3R,4S,5S,7S)-4-(3-(2-fluorophenylsulfonamido)-3-methylbutanamido) adamantane-1-carboxamide (pH and temperature not specified in the publication) [Mus musculus]; 0.000025 mM for 4-(2-[1-[(2-fluorobenzene-1-sulfonyl)amino]cyclopropyl]-2-methylpropanamido)tricyclo[3.3.1.1~3,7~]decane-1-carboxamide (pH and temperature not specified in the publication) [Homo sapiens]; 0.000026 mM for 4-[[N-(2-fluorobenzene-1-sulfonyl)-2-methylalanyl]amino]tricyclo[3.3.1.1~3,7~]decane-1-carboxamide (pH and temperature not specified in the publication) [Mus musculus]; 0.000028 mM for 4-[[N-(benzenesulfonyl)-2-methylalanyl]amino]tricyclo[3.3.1.1~3,7~]decane-1-carboxamide (pH and temperature not specified in the publication) [Mus musculus]; 0.000034 mM for 4-[[N-(4-chlorobenzene-1-sulfonyl)-2-methylalanyl]amino]tricyclo[3.3.1.1~3,7~]decane-1-carboxamide (pH and temperature not specified in the publication) [Homo sapiens]; 0.000044 mM for 4-[[N-(4-hydroxybenzene-1-sulfonyl)-2-methylalanyl]amino]tricyclo[3.3.1.1~3,7~]decane-1-carboxamide (pH and temperature not specified in the publication) [Homo sapiens]; 0.000055 mM for N2-(2-fluorobenzene-1-sulfonyl)-N-[5-[(2-hydroxyhydrazinyl)methyl]tricyclo[3.3.1.1~3,7~]decan-2-yl]-2-methylalaninamide (pH and temperature not specified in the publication) [Homo sapiens]; 0.000056 mM for 4-[[N-(4-tert-butylbenzene-1-sulfonyl)-2-methylalanyl]amino]tricyclo[3.3.1.1~3,7~]decane-1-carboxamide (pH and temperature not specified in the publication) [Mus musculus]; 0.000084 mM for 4-[[N-(4-hydroxybenzene-1-sulfonyl)-2-methylalanyl]amino]tricyclo[3.3.1.1~3,7~]decane-1-carboxamide (pH and temperature not specified in the publication) [Mus musculus]; 0.00013 mM for 4-[(N-[4-[(dimethylamino)methoxy]benzene-1-sulfonyl]-2-methylalanyl)amino]tricyclo[3.3.1.1~3,7~]decane-1-carboxamide (pH and temperature not specified in the publication) [Mus musculus]; 0.00013 mM for 4-[[N-(4-chlorobenzene-1-sulfonyl)-2-methylalanyl]amino]tricyclo[3.3.1.1~3,7~]decane-1-carboxamide (pH and temperature not specified in the publication) [Mus musculus]; 0.000172 mM for 4-[[N-(2,5-dichlorobenzene-1-sulfonyl)-2-methylalanyl]amino]tricyclo[3.3.1.1~3,7~]decane-1-carboxamide (pH and temperature not specified in the publication) [Mus musculus]; 0.000193 mM for 4-(2-[1-[(2-fluorobenzene-1-sulfonyl)amino]cyclopropyl]-2-methylpropanamido)tricyclo[3.3.1.1~3,7~]decane-1-carboxamide (pH and temperature not specified in the publication) [Mus musculus]; 0.000204 mM for 4-[4-[(2-fluorobenzene-1-sulfonyl)amino]-2,2,3,3-tetramethylbutanamido]tricyclo[3.3.1.1~3,7~]decane-1-carboxamide (pH and temperature not specified in the publication) [Mus musculus]; 0.000207 mM for 4-[[2-methyl-N-(2,4,5-trifluorobenzene-1-sulfonyl)alanyl]amino]tricyclo[3.3.1.1~3,7~]decane-1-carboxamide (pH and temperature not specified in the publication) [Mus musculus]; 0.000301 mM for N-[5-(2-amino-2-oxoethyl)tricyclo[3.3.1.1~3,7~]decan-2-yl]-N2-(2-fluorobenzene-1-sulfonyl)-2-methylalaninamide (pH and temperature not specified in the publication) [Mus musculus]; 0.000543 mM for N-[5-(3-amino-3-oxopropyl)tricyclo[3.3.1.1~3,7~]decan-2-yl]-N2-(2-fluorobenzene-1-sulfonyl)-2-methylalaninamide (pH and temperature not specified in the publication) [Mus musculus]; 0.001 mM for (4-[[N-(2-fluorobenzene-1-sulfonyl)-2-methylalanyl]amino]tricyclo[3.3.1.1~3,7~]decan-1-yl)acetic acid (IC50 above 0.001 mM, pH and temperature not specified in the publication) [Mus musculus, Homo sapiens]; 0.001 mM for 4-([(3R)-3-[(2-fluorobenzene-1-sulfonyl)amino]-4-hydroxy-2,2-dimethylbutanoyl]amino)tricyclo[3.3.1.1~3,7~]decane-1-carboxamide (IC50 above 0.001 mM, pH and temperature not specified in the publication) [Mus musculus, Homo sapiens]
IC50: 0.001 mM for 4-([(3S)-3-[(2-fluorobenzene-1-sulfonyl)amino]-4-hydroxy-2,2-dimethylbutanoyl]amino)tricyclo[3.3.1.1~3,7~]decane-1-carboxamide (IC50 above 0.001 mM, pH and temperature not specified in the publication) [Mus musculus, Homo sapiens]; 0.001 mM for 4-[(N-[4-[(dimethylamino)methoxy]benzene-1-sulfonyl]-2-methylalanyl)amino]tricyclo[3.3.1.1~3,7~]decane-1-carboxamide (IC50 above 0.001 mM, pH and temperature not specified in the publication) [Homo sapiens]; 0.001 mM for 4-[[N-(2-fluorobenzene-1-sulfonyl)-2-methylalanyl]amino]tricyclo[3.3.1.1~3,7~]decane-1-carboxylic acid (IC50 above 0.001 mM, pH and temperature not specified in the publication) [Mus musculus, Homo sapiens]; 0.001 mM for 4-[[N-(3-chloro-2-fluorobenzene-1-sulfonyl)-2-methylalanyl]amino]tricyclo[3.3.1.1~3,7~]decane-1-carboxamide (IC50 above 0.001 mM, pH and temperature not specified in the publication) [Homo sapiens]; 0.001 mM for 4-[3-[(2-fluorobenzene-1-sulfonyl)amino]-2,2-dimethylpropanamido]tricyclo[3.3.1.1~3,7~]decane-1-carboxamide (IC50 above 0.001 mM, pH and temperature not specified in the publication) [Mus musculus, Homo sapiens]; 0.001 mM for 4-[4-[(2-fluorobenzene-1-sulfonyl)amino]-2,2-dimethylbutanamido]tricyclo[3.3.1.1~3,7~]decane-1-carboxamide (IC50 above 0.001 mM, pH and temperature not specified in the publication) [Mus musculus, Homo sapiens]; 0.001 mM for N-(5-cyanotricyclo[3.3.1.1~3,7~]decan-2-yl)-N2-(2-fluorobenzene-1-sulfonyl)-2-methylalaninamide (IC50 above 0.001 mM, pH and temperature not specified in the publication) [Mus musculus, Homo sapiens]; 0.001 mM for N-[5-(3-amino-3-oxopropyl)tricyclo[3.3.1.1~3,7~]decan-2-yl]-N2-(2-fluorobenzene-1-sulfonyl)-2-methylalaninamide (IC50 above 0.001 mM, pH and temperature not specified in the publication) [Homo sapiens]; 0.001 mM for N-[5-(cyanomethyl)tricyclo[3.3.1.1~3,7~]decan-2-yl]-N2-(2-fluorobenzene-1-sulfonyl)-2-methylalaninamide (IC50 above 0.001 mM, pH and temperature not specified in the publication) [Mus musculus, Homo sapiens]; 0.001 mM for N2-(2-fluorobenzene-1-sulfonyl)-N-[5-(hydrazinecarbonyl)tricyclo[3.3.1.1~3,7~]decan-2-yl]-2-methylalaninamide (IC50 above 0.001 mM, pH and temperature not specified in the publication) [Mus musculus, Homo sapiens]; 0.001 mM for N2-(2-fluorobenzene-1-sulfonyl)-N-[5-[(2-hydroxyhydrazinyl)methyl]tricyclo[3.3.1.1~3,7~]decan-2-yl]-2-methylalaninamide (IC50 above 0.001 mM, pH and temperature not specified in the publication) [Mus musculus]
Names used: 11beta-HSD1 [Mus musculus, Homo sapiens]; 11beta-hydroxysteroid dehydrogenase type 1 [Mus musculus, Homo sapiens]